Ortholog: small subunit ribosomal protein S5e
KEGG ortholog K02989
Symbol: RP-S5e, RPS5

Pathways:
* Ribosome (map03010)
* Coronavirus disease - COVID-19 (map05171)

Functional classification:
* KEGG Orthology (KO) > Brite Hierarchies > Protein families: genetic information processing > Ribosome
* Ribosome > Ribosomal proteins > Eukaryotes > Small subunit
* Ribosomal proteins [br01610.html] > Ribosomal proteins in prokaryotes and eukaryotes

Genes in model organisms:
* Homo sapiens (human): RPS5
* Mus musculus (house mouse): Rps5
* Drosophila melanogaster (fruit fly): RpS5b, RpS5a
* Caenorhabditis elegans (nematode): rps-5
* Saccharomyces cerevisiae (budding yeast): RPS5
* Arabidopsis thaliana (thale cress): RPS5B, RPS5A
* Rattus norvegicus (rat): Rps5
* Danio rerio (zebrafish): rps5
* Schizosaccharomyces pombe (fission yeast): rps502, rps5
* Oryza sativa japonica (Japanese rice): 4326457, 4350516

Cross-references:
* COG: COG0049
* GO: 0022627

References:
* Vladimirov SN et al. Characterization of the human small-ribosomal-subunit proteins by N-terminal and internal sequencing, and mass spectrometry. Eur J Biochem 239:144-9 (1996) PMID:8706699
* Frigerio JM et al. Cloning, sequencing and expression of the L5, L21, L27a, L28, S5, S9, S10 and S29 human ribosomal protein mRNAs. Biochim Biophys Acta 1262:64-8 (1995) PMID:7772601
